Nitrous Oxide
Drosophila melanogaster, Comparative Toxicogenomics Database, MeSH D009609

Interactions in context:
- APP protein modified form results in increased chemical synthesis of Nitrous Oxide (PMID 35247505)
- lomatin inhibits the reaction [APP protein modified form results in increased chemical synthesis of Nitrous Oxide] (PMID 35247505)
